Flufenamic Acid
Mus musculus, Comparative Toxicogenomics Database, MeSH D005439

Flufenamic Acid results in decreased activity of protein:
- Akr1c20 (PMID 16508162)
- Best1 (PMID 19828819)
- Panx1 (PMID 19023039)
- Trpm4 (PMID 17188667)

Interactions in context:
- ADAM17 results in increased susceptibility to Flufenamic Acid (PMID 12147693)
- Flufenamic Acid binds to and results in increased activity of ASIC5 protein (PMID 21828194)
- Flufenamic Acid inhibits the reaction [[Carbachol results in increased activity of CHRM1 protein] which results in increased abundance of Calcium] (PMID 18316702)
- Flufenamic Acid inhibits the reaction [Lipopolysaccharides results in increased expression of IL6 protein] (PMID 24849676)
- Flufenamic Acid inhibits the reaction [[KISS1 protein results in increased activity of KISS1R protein] which results in increased abundance of Calcium] (PMID 18948403)
- Flufenamic Acid inhibits the reaction [LEP protein results in increased transport of Calcium] (PMID 20107083)
- Flufenamic Acid inhibits the reaction [SLC6A11 protein results in increased uptake of gamma-Aminobutyric Acid] (PMID 15981712)

Effects on cell and tissue processes:
- Flufenamic Acid affects action potential, in Heart Atria, Myocytes, Cardiac, Cells, Cultured (PMID 23416167)
- Flufenamic Acid inhibits the reaction [Lipopolysaccharides results in increased ATP biosynthetic process], in Kupffer Cells, Cell Line (PMID 24849676)
- Flufenamic Acid affects cellular calcium ion homeostasis, in Heart Atria, Myocytes, Cardiac, Cell Line, Transformed, Intracellular Space (PMID 23831210)
- [Flufenamic Acid affects cellular calcium ion homeostasis] which results in increased abundance of Calcium, in Heart Atria, Myocytes, Cardiac, Cell Line, Transformed, Intracellular Space (PMID 23831210)
- Flufenamic Acid inhibits the reaction [[acyl-ghrelin affects cellular calcium ion homeostasis] which results in increased abundance of Calcium], in Hypothalamus, Neurons, Intracellular Space (PMID 28877214)
- Flufenamic Acid inhibits the reaction [Hydrogen Peroxide results in increased inorganic cation import across plasma membrane], in Brain (PMID 27957685)
- Flufenamic Acid results in increased mitochondrial depolarization, in Heart Atria, Myocytes, Cardiac, Cell Line, Transformed, Mitochondria (PMID 23831210)
